# PdxQ regulon

Organism: Rhodococcus erythropolis PR4
Source: RegPrecise 3
Regulator type: Transcription factor
Size: 3 genes in 3 operons
Method: comparative genomics reconstruction; positions are relative to the first gene's start codon

Regulated operons:
Operon PF00892
  Site: ACTGCTATCGT-(15)-AGAGTAGCGCT at -64 (score 9.1)
  PF00892 (RER_26220): Permease of the drug/metabolite transporter (DMT) superfamily
Operon pdxQ
  Site: AGCGCTACTAT-(15)-ATGATAGCAGT at -19 (score 9.1)
  pdxQ (RER_10490): Transcriptional regulator, GntR/MocR family
Operon PF00155
  Site: ACTGCTATCAT-(15)-ATAGTAGCGCT at -156 (score 9.1)
  PF00155 (RER_10480): Pyridoxal phosphate-dependent transferase

Biological process: Pyridoxine/pyridoxal homeostasis; Metabolite transport
Effector: Pyridoxal-5-phosphate
Regulator family: GntR/MocR
Regulator locus tag: RER_10490
Regulog: PdxQ - Nocardiaceae
